MNXR148916: (S)-cis-N-methylstylopine,[reduced NADPH---hemoprotein reductase]:oxygen oxidoreductase (14-hydroxylating)

Reaction: (S)-cis-N-methylstylopine (MNXM31809) + [Reduced NADPH---hemoprotein reductase] (MNXM728239) + O2 (MNXM735438) = protopine (MNXM3345) + [Oxidized NADPH---hemoprotein reductase] (MNXM729103) + H2O (WATER)
Not balanced or not checked.
Compounds:
- (S)-cis-N-methylstylopine (MNXM31809; chebi:444), C20H20NO4, charge 1, SMILES C[N@@+]12CCC3=C(C=C4OCOC4=C3)[C@@H]1CC1=C(C2)C2=C(C=C1)OCO2
- [Reduced NADPH---hemoprotein reductase] (MNXM728239; keggC:C03024)
- O2 (MNXM735438; chebi:15379), O2, charge 0, SMILES O=O
- protopine (MNXM3345; chebi:16415), C20H19NO5, charge 0, SMILES CN1CCC2=C(C=C3OCOC3=C2)C(=O)CC2=C(C1)C1=C(C=C2)OCO1
- [Oxidized NADPH---hemoprotein reductase] (MNXM729103; keggC:C03161)
- H2O (WATER; mnx:WATER), H2O, charge 0, SMILES [H]O[H]
EC numbers: 1.14.14.97 (methyltetrahydroprotoberberine 14-monooxygenase)

The same reaction in each source database:
- KEGG R04700 ((S)-cis-N-methylstylopine,[reduced NADPH---hemoprotein reductase]:oxygen oxidoreductase (14-hydroxylating)): (S)-cis-N-Methylstylopine + [Reduced NADPH---hemoprotein reductase] + Oxygen <=> Protopine + [Oxidized NADPH---hemoprotein reductase] + H2O
